Caption: DFT calculations comparing the oxidative addition of benzyl benzoate via concerted C(acyl)–O and O–C(aryl) bond cleavage and also an SN2 pathway. Relative energies in kcal/mol.
Paper: Synthesis of Triarylmethanes via Palladium-Catalyzed Suzuki-Miyaura Reactions of Diarylmethyl Esters. Amira H. Dardir, et al. Organometallics. ;40(14):2332-2344. PMC9199486, F11
Pathway figure: Synthesis of Triarylmethanes via Palladium-Catalyzed Suzuki-Miyaura Reactions of Diarylmethyl Esters
